iECIAI39_1322: Nitrogen Metabolism
Organism: Escherichia coli IAI39
9 reactions and 14 genes.

- Allantoin + H2O => Allantoate + H+ in the cytosol. Allantoinase (EC 3.5.2.5), encoded by allB.
- Cyanate + 3 H+ + Bicarbonate => 2 CO2 + Ammonium in the cytosol. Cyanate aminohydrolase (EC 4.2.1.104), encoded by cynS.
- Nitrate [periplasm] + Ubiquinol-8 [cytosol] => H2O [periplasm] + Nitrite [periplasm] + Ubiquinone-8 [cytosol]. Nitrate reductase (Ubiquinol-8), encoded by (napB and napA) and napC and napG and napH.
- 2 H+ [periplasm] + Nitrite [periplasm] + 3 Ubiquinol-8 [cytosol] => 2 H2O [periplasm] + Ammonium [periplasm] + 3 Ubiquinone-8 [cytosol]. Nitrite Reductase (Ubiquinole-8, periplasm), encoded by nrfA and nrfB and nrfC and nrfD.
- 2 H+ [periplasm] + 3 Menaquinol 8 [cytosol] + Nitrite [periplasm] => 2 H2O [periplasm] + 3 Menaquinone 8 [cytosol] + Ammonium [periplasm]. Nitrite Reductase (Menaquinole-8, periplasm), encoded by nrfA and nrfB and nrfC and nrfD.
- Menaquinol 8 [cytosol] + Nitrate [periplasm] => H2O [periplasm] + Menaquinone 8 [cytosol] + Nitrite [periplasm]. Nitrate reductase (Menaquinol-8) (periplasm) (EC 1.7.99.4), encoded by (napB and napA) and napC.
- Nicotinamide adenine dinucleotide - reduced + 2 Nitric oxide + 2 O2 => H+ + Nicotinamide adenine dinucleotide + 2 Nitrate in the cytosol. Nitric oxide dioxygenase (EC 1.14.12.17), encoded by hmp.
- Nicotinamide adenine dinucleotide phosphate - reduced + 2 Nitric oxide + 2 O2 => H+ + Nicotinamide adenine dinucleotide phosphate + 2 Nitrate in the cytosol. Nitric oxide dioxygenase (EC 1.14.12.17), encoded by hmp.
- H+ + Nicotinamide adenine dinucleotide - reduced + 2 Nitric oxide => H2O + Nitrous oxide + Nicotinamide adenine dinucleotide in the cytosol. NADH:flavorubredoxin oxidoreductase (EC 1.7.1.14), encoded by norV and norW.